Caption: CR signaling mediators to chromatin. CR induces an energetic imbalance through changes in the NAD+/NADH ratio that activates Sirtuins and down-regulates PARPs. Because of their capacity to respond to changes in the NAD+/NADH ratio, CtBP and GAPDH (and other metabolic enzymes such as LDH) are likely to be activated by CR response (gray arrows), but the link between their activity and CR has not been formally demonstrated yet. Interestingly, the inhibition of the TOR pathway by CR has dramatic effects on chromatin nucleolar structure and expression (see the text). In blue boxes are represented the roles that these mediators perform or are likely to perform (indicated by ?) in chromatin.
Paper: Calorie restriction and the exercise of chromatin. Alejandro Vaquero, et al. Genes Dev. 2009 Aug 15;23(16):1849-1869. PMC2725938, F3
Pathway figure: CR signaling mediators to chromatin
